aldos-2-ulose dehydratase
EC 4.2.1.110
Class: Lyases > Carbon-oxygen lyases > Hydro-lyases
Systematic name: 1,5-anhydro-D-fructose hydro-lyase (microthecin-forming)
Also called: pyranosone dehydratase; AUDH; 1,5-anhydro-D-fructose dehydratase (microthecin-forming)

Reaction
* 1,5-anhydro-D-fructose = 2-hydroxy-2-(hydroxymethyl)-2H-pyran-3(6H)-on + H2O (overall reaction)
* (1a) 1,5-anhydro-D-fructose = 1,5-anhydro-4-deoxy-D-glycero-hex-3-en-2-ulose + H2O
* (1b) 1,5-anhydro-4-deoxy-D-glycero-hex-3-en-2-ulose = 2-hydroxy-2-(hydroxymethyl)-2H-pyran-3(6H)-one

Reactions in KEGG
* 1,5-Anhydro-D-fructose <=> 2-Hydroxy-2-(hydroxymethyl)-2H-pyran-3(6H)-one + H2O (R09696)
* 1,5-Anhydro-D-fructose <=> 1,5-Anhydro-4-deoxy-D-glycero-hex-3-en-2-ulose + H2O (R09694)
* 1,5-Anhydro-4-deoxy-D-glycero-hex-3-en-2-ulose <=> 2-Hydroxy-2-(hydroxymethyl)-2H-pyran-3(6H)-one (R09695)

Substrates
* 1,5-anhydro-D-fructose; 1,5-anhydro-4-deoxy-D-glycero-hex-3-en-2-ulose

Products
* 2-hydroxy-2-(hydroxymethyl)-2H-pyran-3(6H)-on; H2O; 1,5-anhydro-4-deoxy-D-glycero-hex-3-en-2-ulose; 2-hydroxy-2-(hydroxymethyl)-2H-pyran-3(6H)-one

Comment
* This enzyme catalyses two of the steps in the anhydrofructose pathway, which leads to the degradation of glycogen and starch via 1,5-anhydro-D-fructose [1,2]. Aldose-2-uloses such as 2-dehydroglucose can also act as substrates, but more slowly [1,2,4]. This is a bifunctional enzyme that acts as both a lyase and as an isomerase [2]. Differs from EC 4.2.1.111, which can carry out only reaction (1a), is inhibited by its product and requires metal ions for activity [1].

Orthologs
* aldos-2-ulose dehydratase (AUDH, K21899)

History
* EC 4.2.1.110 created 2006

References
* Yu S and Fiskesund R. The anhydrofructose pathway and its possible role in stress response and signaling. Biochim Biophys Acta 1760:1314-22 (2006) PMID:16822618
* Yu S. Enzymatic description of the anhydrofructose pathway of glycogen degradation II. Gene identification and characterization of the reactions catalyzed by aldos-2-ulose dehydratase that converts 1,5-anhydro-D-fructose to microthecin with ascopyrone M as the intermediate. Biochim Biophys Acta 1723:63-73 (2005) PMID:15716041
* Broberg A et al. Presence of microthecin in the red alga Gracilariopsis lemaneiformis and its formation from 1,5-anhydro-D-fructose. Phytochemistry 41:151-154 (1996)
* Gabriel J et al. Pyranosone dehydratase from the basidiomycete Phanerochaete chrysosporium: improved purification, and identification of 6-deoxy-D-glucosone and D-xylosone reaction products. Arch Microbiol 160:27-34 (1993) PMID:8352649
* Yu S et al. Enzymatic description of the anhydrofructose pathway of glycogen degradation; I. Identification and purification of anhydrofructose dehydratase, ascopyrone tautomerase and alpha-1,4-glucan lyase in the fungus Anthracobia melaloma. Biochim Biophys Acta 1672:120-9 (2004) PMID:15110094
